Organism: Homo sapiens

Regulation collected from pathway and interaction resources:
1. BTLA (B- and T-lymphocyte attenuator) acts on [this gene product] [Cellinker; PMID 23223433]
2. IL20RA (Interleukin-20 receptor subunit alpha) acts on [this gene product] [Cellinker; PMID 32589946]
3. NCR3 (Natural cytotoxicity triggering receptor 3) acts on [this gene product] [Cellinker; PMID 23223433]
4. hsa-miR-187 targets the mRNA of [this gene product] [miRTarBase; PMID 23916610]
5. hsa-miR-2909 targets the mRNA of [this gene product] [miRTarBase; PMID 33676551]
6. hsa-miR-29a-3p targets the mRNA of [this gene product] [miRTarBase, miRecords; PMID 19584290]

Intercellular roles and location: adhesion, cell adhesion, cell surface, cell surface ligand, extracellular, intracellular, plasma membrane, plasma membrane transmembrane, transmembrane

Target: CD276
Identifier: Q5ZPR3
Protein name: CD276 antigen